Propanoate degradation in Staphylococcus aureus (strain MRSA252)

Class: Organic acid metabolism

Member: Aconitate hydratase A, gene acnA (SAR1362), UniProt Q6GH55, EC 4.2.1.3, 4.2.1.99
  citrate = D-threo-isocitrate [RHEA:10336]
  (2S,3R)-3-hydroxybutane-1,2,3-tricarboxylate = 2-methyl-cis-aconitate + H2O [RHEA:17941]
  Cofactors: [4Fe-4S] cluster
  Evidence for the pathway: by similarity
